Reaction: 3-chlorobenzoate (MNXM4328) = bupropion (MNXM97214)
Not balanced or not checked.
Compounds:
- 3-chlorobenzoate (MNXM4328; chebi:19984), C7H4ClO2, charge -1, SMILES O=C([O-])C1=CC(Cl)=CC=C1
- bupropion (MNXM97214; chebi:3219), C13H18ClNO, charge 0, SMILES CC(NC(C)(C)C)C(=O)C1=CC=CC(Cl)=C1

The same reaction in each source database:
- MetaCyc: bupropion => 3-chlorobenzoate
- ModelSEED: Bupropion = 3-chlorobenzoate

Names: RXN66-184.c

Source identifiers: MetaCyc RXN66-184, ModelSEED rxn26844
MetaNetX MNXR123696
